Peptidoglycan recycling in Actinobacillus succinogenes (strain ATCC 55618 / DSM 22257 / CCUG 43843 / 130Z)

Class: Cell wall biogenesis

Member: N-acetylmuramic acid 6-phosphate etherase, gene murQ (Asuc_0257), UniProt A6VKY9, EC 4.2.1.126
  N-acetyl-D-muramate 6-phosphate + H2O = N-acetyl-D-glucosamine 6-phosphate + (R)-lactate [RHEA:26410]
  Function: Specifically catalyzes the cleavage of the D-lactyl ether substituent of MurNAc 6-phosphate, producing GlcNAc 6-phosphate and D-lactate. Together with AnmK, is also required for the utilization of anhydro-N-acetylmuramic acid (anhMurNAc) either imported from the medium or derived from its own cell wall murein, and thus plays a role in cell wall recycling.
  Evidence for the pathway: by sequence model
Member: Beta-hexosaminidase, gene nagZ (Asuc_0211), UniProt A6VKU4, EC 3.2.1.52
  Hydrolysis of terminal non-reducing N-acetyl-D-hexosamine residues in N-acetyl-beta-D-hexosaminides.
  Location: Cytoplasm
  Function: Plays a role in peptidoglycan recycling by cleaving the terminal beta-1,4-linked N-acetylglucosamine (GlcNAc) from peptide-linked peptidoglycan fragments, giving rise to free GlcNAc, anhydro-N-acetylmuramic acid and anhydro-N-acetylmuramic acid-linked peptides.
  Evidence for the pathway: by sequence model
